Phlorizin chalcone
KEGG compound C16406
Also called: Chalcone 2'-O-glucoside

[Properties]
  Formula: C21H22O10
  Exact mass: 434.1213
  Mol weight: 434.39

[Reactions]
  Naringenin chalcone + UDP-glucose <=> Phlorizin chalcone + UDP (R08013, EC 2.4.1.-)

[Pathways]
  Flavonoid biosynthesis (map00941)

[Classification]
  Lipids > PK  Polyketides > PK12 Flavonoids > PK1212 Chalcones and dihydrochalcones
  Glycosides > O-glycosides > Chalcone glycosides

[Cross-references]
  CAS: 4547-85-7
  PubChem: 47205704
  ChEBI: 80486
  KNApSAcK: C00007881
  J-GLOBAL: J107.406G
